Organism: Homo sapiens

Complexes listed under this subunit:
1. [this subunit] x4 [PDB; PDB:6f7h]

Subunit: AQP10